RBM4 (Homo sapiens): relations recorded in PhosphoSitePlus

RBM4 has its phosphorylation controlled by SRPK1 [PMID 17284590, 20068231, 20860994, 21406692, 22424773, 23897118].